Curated chemical-gene interactions, Comparative Toxicogenomics Database
Organism: Homo sapiens

Interactions in context:
- the compound affects the reaction [[Doxorubicin co-treated with tanshinone] affects the expression of CDH1 protein] (PMID 32886829)
- the compound affects the reaction [[Doxorubicin co-treated with tanshinone] affects the expression of CTNNB1 protein] (PMID 32886829)
- the compound affects the reaction [[Doxorubicin co-treated with tanshinone] affects the expression of MMP2 protein] (PMID 32886829)
- the compound affects the reaction [[Doxorubicin co-treated with tanshinone] affects the expression of MMP9 protein] (PMID 32886829)
- the compound affects the reaction [[Doxorubicin co-treated with tanshinone] affects the expression of MYC protein] (PMID 32886829)

Effects on cell and tissue processes:
- the compound inhibits the reaction [[Doxorubicin co-treated with tanshinone] results in decreased cellular metabolic process], in MCF-7 Cells (PMID 32886829)
- the compound inhibits the reaction [[Doxorubicin co-treated with tanshinone] results in decreased wound healing, spreading of cells], in MCF-7 Cells (PMID 32886829)

Compound: WAY-262611 (MeSH C545683)
